MIR602 (Homo sapiens): relations recorded in Comparative Toxicogenomics Database

MIR602 is affected by Radon [PMID 23294299]; aristolochic acid A [PMID 33212167]; benzo[a]pyrene [PMID 27901495]; progesterone [PMID 22950660].